Reaction: 31-O-demethyl-FK-506 (MNXM14645) [side 1] = 31-O-demethyl-FK-506 (MNXM14645) [side 2]
Mass and charge balanced. Transport between compartments.
Compounds:
- 31-O-demethyl-FK-506 (MNXM14645; metacycM:CPD-10014), C43H67NO12, charge 0, SMILES C=CC[C@@H]1/C=C(\C)C[C@H](C)C[C@H](OC)[C@H]2O[C@@](O)(C(=O)C(=O)N3CCCC[C@H]3C(=O)O[C@H](/C(C)=C/C3CC[C@@H](O)[C@H](O)C3)[C@H](C)[C@@H](O)CC1=O)[C@H](C)C[C@@H]2OC

The same reaction in each source database:
- BiGG: 31-DMT or M-II, 31-O-desmethyl tacrolimus [cytosol] = 31-DMT or M-II, 31-O-desmethyl tacrolimus [endoplasmic reticulum]
- BiGG: 31-DMT or M-II, 31-O-desmethyl tacrolimus [extracellular] = 31-DMT or M-II, 31-O-desmethyl tacrolimus [cytosol]
- BiGG: 31-DMT or M-II, 31-O-desmethyl tacrolimus [model boundary] = 31-DMT or M-II, 31-O-desmethyl tacrolimus [extracellular]

Names: Exit of 31-O-desmethyl tacrolimus into portal blood; Exchange reaction for 31-O-desmethyl tacrolimus in intestinal lumen

Source identifiers: BiGG 31DMTitr, BiGG 31DMTtep, BiGG EX_31dmt_e
MetaNetX MNXR156339
